Organism: Rattus norvegicus
Source: PhosphoSitePlus regulatory sites

Modified sites with a known effect (1):
- S192 phosphorylation: ATLHRNVsPGAPQRP | function: activity, induced | process: apoptosis, inhibited; transcription, induced | PMID 17630987

Protein: Mef2a (myocyte enhancer factor 2a)
Protein type: DNA-binding; Motility/polarity/chemotaxis; Transcription factor
UniProt: Q2MJT0
